CUX2 (Homo sapiens): relations recorded in Comparative Toxicogenomics Database
Gene-to-gene relations here were derived automatically, often by joining two papers through a shared chemical. They need not mean that one gene acts on the other.

CUX2 has its expression controlled by NOG [PMID 27188386]; PPARA [PMID 19710929]; TGFB1 [PMID 30165855].
CUX2 is affected by 17beta-estradiol [PMID 17404688, 30165855]; 2,3,7,8-tetrachlorodibenzodioxine [PMID 19692669, 20106945, 21215274, 22298810, 26290441, 28922406]; 3,3',4,4',5-pentachlorobiphenyl [PMID 19692669]; 4,4'-sulfonyldiphenol [PMID 31601247]; 8-Br-cAMP [PMID 22079614]; Aflatoxin B2 alpha [PMID 30157460]; Arsenic [PMID 25304211, 32525701]; N(alpha)-methyl-L-tryptophan [PMID 31054353]; N-methyl-4-phenylpyridinium [PMID 24810058]; O-methyleugenol [PMID 32234424]; S-(1,2-dichlorovinyl)-L-cysteine [PMID 35811015]; acrylamide [PMID 32763439]; aflatoxin B1 [PMID 20106945, 27153756, 30157460]; atrazine [PMID 22378314, 25929836]; benzo[a]pyrene [PMID 20106945, 27901495, 30157460, 32234424]; benzo[e]pyrene [PMID 30157460]; bis(2-ethylhexyl) phthalate [PMID 31163220]; bisphenol A [PMID 31601247]; cyclosporin A [PMID 20106945, 27989131]; diazinon [PMID 22964155]; dorsomorphin [PMID 27188386]; doxorubicin [PMID 29803840]; fulvestrant [PMID 31601247]; iron dichloride [PMID 35984750]; isotretinoin [PMID 20436886].
CUX2 is affected by lipopolysaccharide [PMID 35811015]; methapyrilene [PMID 30157460]; methylmercury chloride [PMID 28001369]; paracetamol [PMID 29067470]; phenobarbital [PMID 19159669]; pirinixic acid [PMID 19710929]; progesterone [PMID 17404688, 18070364]; rotenone [PMID 29955902]; sodium arsenite [PMID 29301061]; trichostatin A [PMID 24935251, 26272509, 27188386]; valproic acid [PMID 17963808, 23179753, 23527032, 24935251, 25979313, 26272509 and 3 more].